Organism: Bos taurus
Type: enzyme
EC: 1.5.1.30, 1.3.1.-, 2.6.99.-
General function: Cell wall/membrane/envelope biogenesis
Specific function: Broad specificity oxidoreductase that catalyzes the NADPH-dependent reduction of a variety of flavins, such as riboflavin, FAD or FMN, biliverdins, methemoglobin and PQQ (pyrroloquinoline quinone). Contributes to heme catabolism and metabolizes linear tetrapyrroles. Can also reduce the complexed Fe(3+) iron to Fe(2+) in the presence of FMN and NADPH. In the liver, converts biliverdin to bilirubin.

Associated metabolites
Bilirubin; NADP; NADPH; NAD; Biliverdin; Riboflavin reduced

Protein: Flavin reductase (gene BLVRB, UniProt P52556, BMDBP00585)